Organism: Homo sapiens
Source: HPA subcellular, main location

Members (33):
AMDHD2, BRWD1, CCDC87, DDX24, DNAJA2, DNAJC21, DTD1, EEIG2, GYG2, KCNC4, MDN1, MTCL2, NKX2-3, NWD1, OTULINL, P2RX6, PLOD2, POPDC3, PPM1B, RPAP2, RPL13A, RPL19, RPL3, SCML2, SIRT2, SNX15, SPATS2L, STK24, STON2, STX17, TMEM187, VGLL3, ZCCHC7

Category: Cytosol;Nucleoli